Reaction: NADH + CO2 + L-tyrosine = L-arogenate + NAD(+)
Mass and charge balanced.
Compounds:
- NADH (MNXM10; chebi:57945), C21H27N7O14P2, charge -2, SMILES NC(=O)C1=CN([C@@H]2O[C@H](COP(=O)([O-])OP(=O)([O-])OC[C@H]3O[C@@H](N4C=NC5=C4N=CN=C5N)[C@H](O)[C@@H]3O)[C@@H](O)[C@H]2O)C=CC1
- CO2 (MNXM13; chebi:16526), CO2, charge 0, SMILES O=C=O
- L-tyrosine (MNXM76; chebi:58315), C9H11NO3, charge 0, SMILES [NH3+][C@@H](CC1=CC=C(O)C=C1)C(=O)[O-]
- L-arogenate (MNXM696; chebi:58180), C10H12NO5, charge -1, SMILES [NH3+][C@@H](CC1(C(=O)[O-])C=CC(O)C=C1)C(=O)[O-]
- NAD(+) (MNXM8; chebi:57540), C21H26N7O14P2, charge -1, SMILES NC(=O)C1=CC=C[N+]([C@@H]2O[C@H](COP(=O)([O-])OP(=O)([O-])OC[C@H]3O[C@@H](N4C=NC5=C4N=CN=C5N)[C@H](O)[C@@H]3O)[C@@H](O)[C@H]2O)=C1

The same reaction in each source database:
- BiGG: CO2 CO2 + H+ + Nicotinamide adenine dinucleotide - reduced + L-Tyrosine = Nicotinamide adenine dinucleotide + L-Arogenate
- BiGG: Nicotinamide adenine dinucleotide + L-Arogenate = CO2 CO2 + Nicotinamide adenine dinucleotide - reduced + L-Tyrosine
- KEGG: L-Arogenate + NAD+ <=> L-Tyrosine + CO2 + NADH + H+
- MetaCyc: L-arogenate + NAD+ => L-tyrosine + CO2 + NADH
- Rhea: L-arogenate + NAD(+) = L-tyrosine + CO2 + NADH
- SABIO-RK: NAD+ + L-Arogenate = NADH + H+ + L-Tyrosine + CO2
- ModelSEED: NAD + Pretyrosine = NADH + CO2 + L-Tyrosine
- VMH: Nicotinamide adenine dinucleotide + L-Arogenate => Nicotinamide adenine dinucleotide - reduced + Carbon dioxide + L-tyrosine

Names: CYCLOHEXADIENYL-DEHYDROGENASE-RXN; L-arogenate:NAD+ oxidoreductase; Arogenate dehydrogenase; Cyclohexadienyl dehydrogenase; L-arogenate:NAD+ oxidoreductase (decarboxylating); Pretyrosine dehydrogenase; R00732; arogenate dehydrogenase; arogenic dehydrogenase (ambiguous); cyclohexadienyl dehydrogenase; pretyrosine dehydrogenase (ambiguous); CYCLOHEXADIENYL-DEHYDROGENASE-RXN.d; arogenate dehydrogenase [NAD(P)(+)]
EC numbers: 1.3.1.43 (arogenate dehydrogenase); 1.3.1.79 (arogenate dehydrogenase [NAD(P)(+)])
Source identifiers: BiGG ARNO, BiGG CHDLDH, KEGG R00732, MetaCyc CYCLOHEXADIENYL-DEHYDROGENASE-RXN, Rhea 12256, SABIO-RK 1095, ModelSEED rxn00525, ModelSEED rxn27772, VMH L_AROND
MetaNetX MNXR106658
